ML-236C carboxylate (cpd38155) in ModelSEED biochemistry

formula C18H27O4, charge -1; SMILES C[C@H]1C=CC2=CCCC[C@@H]2[C@H]1CC[C@@H](O)C[C@@H](O)CC(=O)[O-]; InChIKey AZCVVNXOMBSHNP-WFKFIOEPSA-M

ChEBI 142047

Formed in:
- O2 + dihydro-ML-236C carboxylate + reduced [NADPH--hemoprotein reductase] <=> 2 H2O + H+ + ML-236C carboxylate + oxidized [NADPH--hemoprotein reductase] (rxn54326)
- 3alpha-hydroxy-3,5-dihydro-ML-236C carboxylate => H2O + ML-236C carboxylate (rxn54328)
Consumed in:
- O2 + ML-236C carboxylate + reduced [NADPH--hemoprotein reductase] <=> H2O + H+ + ML-236A carboxylate + oxidized [NADPH--hemoprotein reductase] (rxn54329)